Organism: Prochlorococcus marinus (strain MIT 9301)

Sub-pathway: heme O from protoheme
Step 1 of 1: Protoheme IX farnesyltransferase, gene ctaB (P9301_04721), UniProt A3PBH0, EC 2.5.1.141
  heme b + (2E,6E)-farnesyl diphosphate + H2O = Fe(II)-heme o + diphosphate [RHEA:28070]
  Location: Cell inner membrane; Multi-pass membrane protein
  Function: Converts heme B (protoheme IX) to heme O by substitution of the vinyl group on carbon 2 of heme B porphyrin ring with a hydroxyethyl farnesyl side group.
  Evidence for the pathway: by sequence model

Pathway: heme O biosynthesis (porphyrin-containing compound metabolism) in Prochlorococcus marinus (strain MIT 9301).
